TUBGCP5 (Homo sapiens): relations recorded in Comparative Toxicogenomics Database
Pathway Commons computed the links between genes from records about chemicals. Many just mean that two genes share a chemical or a treatment in the cited papers.

TUBGCP5 has its expression controlled by INS [PMID 28628672].
TUBGCP5 is affected by (-)-demecolcine [PMID 23649840]; (-)-epigallocatechin 3-gallate [PMID 22079256]; 2,3,7,8-tetrachlorodibenzodioxine [PMID 22574217, 24680724]; 3-isobutyl-1-methyl-7H-xanthine [PMID 28628672]; Vincristine [PMID 23649840]; acrylamide [PMID 32763439]; all-trans-retinoic acid [PMID 33167477]; aristolochic acid A [PMID 33212167]; bisphenol F [PMID 28628672]; cobalt dichloride [PMID 19376846]; copper(II) sulfate [PMID 19549813]; cyclosporin A [PMID 25562108]; dexamethasone [PMID 28628672]; indometacin [PMID 28628672]; methyl methanesulfonate [PMID 23649840]; paracetamol [PMID 21420995]; potassium chromate [PMID 22079256]; sodium arsenite [PMID 21297353, 34032870].